Gluconeogenesis in Campylobacter jejuni subsp. jejuni serotype O:23/36 (strain 81-176)

Class: Carbohydrate biosynthesis

Member: Fructose-1,6-bisphosphatase class 1, gene fbp (CJJ81176_0857), UniProt A1VZI4, EC 3.1.3.11
  beta-D-fructose 1,6-bisphosphate + H2O = beta-D-fructose 6-phosphate + phosphate [RHEA:11064]
  Cofactors: Mg(2+)
  Location: Cytoplasm
  Evidence for the pathway: by sequence model
Member: Phosphoenolpyruvate carboxykinase (ATP), gene pckA (CJJ81176_0939), UniProt A1VZR5, EC 4.1.1.49
  oxaloacetate + ATP = phosphoenolpyruvate + ADP + CO2 [RHEA:18617]
  Cofactors: Mn(2+)
  Location: Cytoplasm
  Evidence for the pathway: by sequence model
